Relations of Homo sapiens GRM5-AS1 in Comparative Toxicogenomics Database, through Pathway Commons

GRM5-AS1 is affected by propofol [PMID 35238236].